Reaction catalysed:
- a D-alpha-amino acid + acetyl-CoA = an N-acetyl-D-amino acid + CoA + H(+)
Rhea reactions: a D-alpha-amino acid + acetyl-CoA = an N-acetyl-D-amino acid + CoA + H(+) (RHEA:20704)

Swiss-Prot proteins (1 in 1 organisms):
- Saccharomyces cerevisiae (strain ATCC 204508 / S288c) (Baker's yeast): HPA3 (P39979)

This is EC 2.3.1.36, D-amino-acid N-acetyltransferase.
Class: Transferases (EC 2.-.-.-) > Acyltransferases (EC 2.3.-.-) > Transferring groups other than amino-acyl groups (EC 2.3.1.-)
